Optogenetically controlled protein kinases for regulation of cellular signaling
Optogenetically controlled protein kinases for regulation of cellular signaling. Anna V. Leopold, et al. Chem Soc Rev. ;47(7):2454-2484. PMC5882534, FIGURE 2

From left to right: (A) Prosurvival action of AKT signaling: AKT phosphorylates and inhibits pro-apoptotic proteins in the cytosol and phosphorylates and causes dislocation of the FOX3O transcription factor from the nucleus; (B) Signaling by growth factor receptors leads to the activation of the prosurvival MAPK ERK1/2 pathway and to the induction of prosurvival transcription factors; (C) Stress factors lead to the activation of the stress-induced MAPK pathways JNK1/2/3 and p38, which leads to the induction of pro-apoptotic c-Jun activation and phosphorylation of tau protein; and (D) Activation of the JAK-STAT pathway by cytokines leads to the dimerization of cytokine receptors, phosphorylation of the associated with them JAK kinases, subsequent phosphorylation of STAT transcription factors and dissociation of the phosphorylated STAT transcription factors in the cell nucleus.

Text mining of the figure suggests these Homo sapiens genes: PDK1, BAX, BAD, ELK1
